Schematic representation of glycolysis and the  Krebs cycle highlighting the theoretical isotopic distribution (•)  within specific metabolites derived from [1-13C]Glc
Contribution of Malic Enzyme, Pyruvate Kinase,  Phosphoenolpyruvate Carboxylase, and the Krebs Cycle to  Respiration and Biosynthesis and to Intracellular pH Regulation during  Hypoxia in Maize Root Tips Observed by Nuclear Magnetic Resonance  Imaging and Gas Chromatography-Mass Spectrometry. Shaune Edwards, et al. Plant Physiol. 1998 Mar;116(3):1073-1081. PMC35077, F1

Schematic representation of glycolysis and the Krebs cycle highlighting the theoretical isotopic distribution (•) within specific metabolites derived from [1-13C]Glc. Numbers represent routes of synthesis for the specific metabolites discussed in the text. Enzymes: (a) PK; (b) PEPC; (c) Ala aminotransferase; (d) ME; (e) Glu dehydrogenase, Glu synthetase/Glu synthase, and aminotransferases; and (f) Asp aminotransferase. PPP, Pentose phosphate pathway.
